ywpH-glcR
Bacillus subtilis 168, DBTBS 4.1

Genes
Genes Synonyms Direction Genome position Function COG ID
ywpH
- 3739233..3739574

 
glcR ywpI - 3739206..3739982 COG1349KG

Operon evidence: Northern blotting (1.4 kb transcript)
Reference: Lindner C, et al. (2004)
Comments: A longer transcript of 2.4 kb was assumed to be due to readthrough into the downstream ywpJ gene.

Promoters

Binding factor Regulation Location Absolute position Binding seq.(cis-element) Experimental evidence
ComK Positive ND 3740687..3740710 AAAAGTACATATTTCTTCAAAGGA Ogura M, et al. (2002): AR RG HM DB
ComK Positive ND 3740667..3740687 AAAAAAGCAAAAGATGTTTTT Ogura M, et al. (2002): AR RG HM DB

Terminator

No Data
